Beta-Carotene biosynthesis–abscisic acid biosynthesis and signal transduction
Chitosan Oligosaccharides Mitigate Flooding Stress Damage in Rice by Affecting Antioxidants, Osmoregulation, and Hormones. Haoyu Lu, et al. Antioxidants (Basel). 2024 May;13(5). PMC11117766, F6

β-Carotene biosynthesis–abscisic acid biosynthesis and signal transduction. (A) β-Carotene biosynthesis–abscisic acid synthesis pathway. (B) Differential expression gene heatmap
